Target: NUP35
Organism: Homo sapiens
Identifier: Q8NFH5
Protein name: Nucleoporin NUP35

Regulation collected from pathway and interaction resources:
1. CDK1 (Cyclin-dependent kinase 1) inhibits NUP35 [SIGNOR; PMID 29065306]
2. PLK1 (Serine/threonine-protein kinase PLK1) inhibits NUP35 [SIGNOR; PMID 29065306]
3. Signalling regulators without a cited paper, each activates NUP35: BUB1, CDK4, STK17A [PhosphoNetworks, Wang]; NEK3, RCC1 [Wang]
4. Binding partners, no direction known: AAAS [HINT, Wang; PMID 33961781, 35679397]; KCTD9 [HINT, HuRI, IntAct; PMID 33961781, 25416956, 32296183]; NUP155 [HINT, Wang; PMID 35679397, 35679425]; NUP93 [HINT, Lit-BM-17, Wang; PMID 27194810, 35679397, 35679425, 24927568]

Intercellular roles and location: intracellular